Automatic matches of the figure's words to Homo sapiens gene names (unchecked): FAS, LDLR, CD36, ACSL1, ACAT1, ACAT2, ACLY, TG, HMGCR

Caption: Tumor cells undergo lipid metabolic reprogramming to sustain growth and adapt to microenvironmental stress. Fatty acid uptake is enhanced via LDLR, FABP, and CD36, while ACSL1, located at both the ER membrane and outer mitochondrial membrane (OMM), activates fatty acids for subsequent biosynthesis or oxidation. Fatty acid synthesis involves ACC, FASN, and SCD1, generating saturated and unsaturated fatty acids under SREBP1 control. Excess lipids are stored as triglycerides and cholesteryl esters in lipid droplets, which buffer oxidative stress, limit ferroptosis, and contribute to chemoresistance. Fatty acyl-CoA fuels mitochondrial β-oxidation via CPT1, supporting ATP production under nutrient stress. Acetyl-CoA also enters the mevalonate pathway, where HMGCR promotes cholesterol biosynthesis under SREBP2 regulation. Together, these pathways enhance metabolic flexibility and support tumor progression
Paper: Bidirectional crosstalk between ER stress and lipid metabolism: From proteostasis to tumor adaptation. Yueling Wu, et al. Cell Death Discov. 2026;12(NA). PMC12827278, F2
Pathway figure: Integrated network of lipid metabolic reprogramming in cancer cells
